MNXR114073: all-trans-polyprenyl-diphosphate:1,4-dihydroxy-2-naphthoate polyprenyltransferase

Reaction: diphosphate + CO2 + 2 H(+) + Demethylmenaquinol = 1,4-dihydroxy-2-naphthoate + all-trans-polyprenyl diphosphate
Mass and charge balanced.
EC numbers: 2.5.1.74 (1,4-dihydroxy-2-naphthoate polyprenyltransferase)

The same reaction in each source database:
- KEGG R10757 (all-trans-polyprenyl-diphosphate:1,4-dihydroxy-2-naphthoate polyprenyltransferase): all-trans-Polyprenyl diphosphate + 1,4-Dihydroxy-2-naphthoate <=> Demethylmenaquinol + Diphosphate + CO2
